# BirA regulon

Organism: Geobacter sp. M21
Source: RegPrecise 3
Regulator type: Transcription factor
Regulation mode: repressor
Size: 6 genes in 2 operons
Method: comparative genomics reconstruction; positions are relative to the first gene's start codon

Regulated operons:
- bioB-bioD-bioA. Site: TCGTCAACC-(14)-GGTTGACAA at -72 (score 8.4). Genes: bioB (GM21_2164): Biotin synthase (EC 2.8.1.6); bioD (GM21_2165): Dethiobiotin synthetase (EC 6.3.3.3); bioA (GM21_2166): Adenosylmethionine-8-amino-7-oxononanoate aminotransferase (EC 2.6.1.62).
- bioF-bioH-bioC. Site: TTGTCAACC-(14)-GGTTGACGA at -102 (score 8.4). Genes: bioF (GM21_3430): 8-amino-7-oxononanoate synthase (EC 2.3.1.47); bioH (GM21_3429): Biotin synthesis protein bioH; bioC (GM21_3428): Biotin synthesis protein bioC.

Biological process: Biotin biosynthesis
Effector: Biotin
Regulator family: BirA
Regulator locus tag: GM21_1903
Regulog: BirA - Desulfuromonadales
